Formation of the ternary complex, and subsequently, the 43S complex

Organism: Homo sapiens
Source: Reactome R-HSA-72695

Parent pathway: Cap-dependent Translation Initiation

Binding of the methionyl-tRNA initiator to the active eIF2:GTP complex results in the formation of the ternary complex. Subsequently, this Met-tRNAi:eIF2:GTP (ternary) complex binds to the complex formed by the 40S subunit, eIF3 and eIF1A, to form the 43S complex.
PMID: 429297, 592399, 641056, 1104615

Steps in order:

1. De novo formation of eIF2:GTP
Activation of eIF2 through direct binding of GTP.
Equation: GTP + MP => eIF2:GTP
Compartment: cytosol
Where:
  MP = complex of EIF2S3, EIF2S2, EIF2S1
  eIF2:GTP = complex of GTP, MP
PMID: 1104615
Next: step 2

2. Met-tRNAi binds to eIF2:GTP to form the ternary complex
The ternary complex forms upon binding of the initiator methionyl-tRNA to the active eIF2:GTP complex.
Equation: Met-tRNAi + eIF2:GTP => ternary complex
Compartment: cytosol
Activators (+): GTP
Where:
  ternary complex = complex of Met-tRNAi, eIF2:GTP
PMID: 1104615
Follows, from another pathway: methionine + tRNA(Met) + ATP => Met-tRNA(Met) + AMP + pyrophosphate (in Cytosolic tRNA aminoacylation); eIF2 activation (in Recycling of eIF2:GDP)
Next: step 3

3. Formation of the 43S pre-initiation complex
The ternary complex (Met-tRNAi:eIF2:GTP) binds to the complex formed by the 40S subunit, eIF3 and eIF1A, to form the 43S complex. eIF1A promotes binding of the ternary complex to the 40S subunit within 43S. The initiator methionyl-tRNA from the ternary complex is positioned at the ribosomal P site.
Equation: 40S:eIF3:eIF1A + ternary complex => 43S complex
Compartment: cytosol
Where:
  40S:eIF3:eIF1A = complex of 40S ribosomal complex, eIF3 subunits complex, EIF1AX
  40S ribosomal complex = complex of RPS13, RPS14, RPS7, RPS3, RPS20, RPS29, RPS18, RPS26, RPS19, RPS8, RPS12, RPS27A(77-156), RPS15A, RPS21, RPS28, FAU, RPS24, RPS6, RPS25, RPS4X,RPS4Y1,RPS4Y2, RPS9, RPS23, RPS5, RPS17, RPS16, RPS3A, RPS27,RPS27L, 18S rRNA (X03205), RPS15, RPSA, RPS11, RPS10, RPS2(1-293)
  RPS4X,RPS4Y1,RPS4Y2 = any of RPS4X, RPS4Y1, RPS4Y2
  RPS27,RPS27L = any of RPS27, RPS27L
  eIF3 subunits complex = complex of EIF3J, eIF3m, eIF3c, EIF3H, EIF3D, EIF3A, EIF3G, EIF3I, eIF3k, eIF3e, eIF3l, EIF3B, EIF3F
  43S complex = complex of 40S ribosomal complex, eIF3 subunits complex, EIF1AX, ternary complex
PMID: 429297, 592399, 641056

Genes (53): EIF1AX, EIF2S1, EIF2S2, EIF2S3, EIF3A, EIF3B, EIF3C, EIF3D, EIF3E, EIF3F, EIF3G, EIF3H, EIF3I, EIF3J, EIF3K, EIF3L, EIF3M, FAU, RPS10, RPS11, RPS12, RPS13, RPS14, RPS15, RPS15A, RPS16, RPS17, RPS18, RPS19, RPS2, RPS20, RPS21, RPS23, RPS24, RPS25, RPS26, RPS27, RPS27A, RPS27L, RPS28, RPS29, RPS3, RPS3A, RPS4X, RPS4Y1, RPS4Y2, RPS5, RPS6, RPS7, RPS8, RPS9, RPSA, X03205